yakuchinone B
Rattus norvegicus, Comparative Toxicogenomics Database, MeSH C121978

Effects on cell and tissue processes:
- yakuchinone B results in decreased membrane lipid catabolic process, in Brain (PMID 10517978)
